Reaction catalysed:
- morphine + NAD(+) = morphinone + NADH + H(+)
- morphine + NADP(+) = morphinone + NADPH + H(+)
Rhea reactions: morphine + NAD(+) = morphinone + NADH + H(+) (RHEA:14317); morphine + NADP(+) = morphinone + NADPH + H(+) (RHEA:14321)
Pathways recorded on its proteins:
- Alkaloid degradation; codeine degradation (1)
- Alkaloid degradation; morphine degradation (1)

Swiss-Prot proteins (3 in 3 organisms):
- Mesocricetus auratus (Golden hamster): AKR1C13 (P82809)
- Oryctolagus cuniculus (Rabbit): P82810
- Pseudomonas putida (Arthrobacter siderocapsulatus): morA (Q02198)

This is EC 1.1.1.218, morphine 6-dehydrogenase.
Other names: naloxone reductase
Class: Oxidoreductases (EC 1.-.-.-) > Acting on the CH-OH group of donors (EC 1.1.-.-) > With NAD(+) or NADP(+) as acceptor (EC 1.1.1.-)
Comments:
- Also acts on some other alkaloids, including codeine, normorphine and ethylmorphine, but only very slowly on 7,8-saturated derivatives such as dihydromorphine and dihydrocodeine.
- In the reverse direction, also reduces naloxone to the 6alpha-hydroxy analog.
- Activated by 2-sulfanylethan-1-ol (2-mercaptoethanol).
